UDP-N-acetyl-alpha-D-glucosamine biosynthesis in Streptococcus thermophilus (strain ATCC BAA-491 / LMD-9)

Class: Nucleotide-sugar biosynthesis

Sub-pathway: N-acetyl-alpha-D-glucosamine 1-phosphate from alpha-D-glucosamine 6-phosphate (route II)
Step 2 of 2: Bifunctional protein GlmU, gene glmU (STER_0603), UniProt Q03LQ1, EC 2.7.7.23, 2.3.1.157
  alpha-D-glucosamine 1-phosphate + acetyl-CoA = N-acetyl-alpha-D-glucosamine 1-phosphate + CoA + H(+) [RHEA:13725]
  N-acetyl-alpha-D-glucosamine 1-phosphate + UTP + H(+) = UDP-N-acetyl-alpha-D-glucosamine + diphosphate [RHEA:13509]
  Cofactors: Mg(2+)
  Location: Cytoplasm
  Function: Catalyzes the last two sequential reactions in the de novo biosynthetic pathway for UDP-N-acetylglucosamine (UDP-GlcNAc). The C-terminal domain catalyzes the transfer of acetyl group from acetyl coenzyme A to glucosamine-1-phosphate (GlcN-1-P) to produce N-acetylglucosamine-1-phosphate (GlcNAc-1-P), which is converted into UDP-GlcNAc by the transfer of uridine 5-monophosphate (from uridine 5-triphosphate), a reaction catalyzed by the N-terminal domain.
  Evidence for the pathway: by sequence model

Sub-pathway: UDP-N-acetyl-alpha-D-glucosamine from N-acetyl-alpha-D-glucosamine 1-phosphate
Step 1 of 1: Bifunctional protein GlmU, gene glmU (STER_0603), UniProt Q03LQ1, EC 2.7.7.23, 2.3.1.157
  alpha-D-glucosamine 1-phosphate + acetyl-CoA = N-acetyl-alpha-D-glucosamine 1-phosphate + CoA + H(+) [RHEA:13725]
  N-acetyl-alpha-D-glucosamine 1-phosphate + UTP + H(+) = UDP-N-acetyl-alpha-D-glucosamine + diphosphate [RHEA:13509]
  Cofactors: Mg(2+)
  Location: Cytoplasm
  Function: Catalyzes the last two sequential reactions in the de novo biosynthetic pathway for UDP-N-acetylglucosamine (UDP-GlcNAc). The C-terminal domain catalyzes the transfer of acetyl group from acetyl coenzyme A to glucosamine-1-phosphate (GlcN-1-P) to produce N-acetylglucosamine-1-phosphate (GlcNAc-1-P), which is converted into UDP-GlcNAc by the transfer of uridine 5-monophosphate (from uridine 5-triphosphate), a reaction catalyzed by the N-terminal domain.
  Evidence for the pathway: by sequence model
